Nucleotide biosynthesis in adipogenesis
Regulation of adipogenesis by nucleotides. Julia A. Pinette, et al. Biochem Soc Trans. 2025 Jun;53(3). PMC12312395, F2

(A) Purine and pyrimidine biosynthetic pathways. Red arrows indicate the salvage pathway, and blue arrows indicate the de novo pathway. (B) Under conditions that stimulate adipogenesis, acetyl-CoA is derived from glucose and BCAAs, generating ATP via oxidative phosphorylation (OXPHOS), and performing lipogenesis using citrate from the TCA cycle. Under purine and pyrimidine inhibition, flux of pyruvate to acetyl-CoA is disrupted and FAO is elevated. Likewise, lipogenesis and OXPHOS are suppressed. Nucleotide inhibition results in arrested adipogenesis

Candidate Homo sapiens genes, from OCR of the figure and alias matching: PPAT, CAD, GART, PFAS, DHODH, UMPS, PAICS, ADSL, ATIC, GMPS
